Organism: Mus musculus

Receptors in cell-cell communication lists:
- [this ligand]: listed by CellChatDB v2; PCDH signalling; cell-cell contact; PMID 35253643, 32694982

Ligand: Pcdha11